Organism: Sinorhizobium fredii (strain NBRC 101917 / NGR234)

Member: Glycerol-3-phosphate dehydrogenase [NAD(P)+], gene gpsA (NGR_c32130), UniProt C3MAF3, EC 1.1.1.94
  dihydroxyacetone phosphate + NADH + H(+) => sn-glycerol 3-phosphate + NAD(+) [RHEA:11092]
  dihydroxyacetone phosphate + NADPH + H(+) => sn-glycerol 3-phosphate + NADP(+) [RHEA:11096]
  Location: Cytoplasm
  Evidence for the pathway: by sequence model

Pathway: glycerophospholipid metabolism (membrane lipid metabolism) in Sinorhizobium fredii (strain NBRC 101917 / NGR234).
